Caption: Model of the Rcs signaling pathway. The schematic diagram is not to scale but shows the signaling flow through the Rcs cascade. Question marks indicate experimentally unresolved issues. RcsF localization to the outer membrane is according to in silico predictions based on the amino acid sequence and A. Jacq (personal communication; see Discussion). Amino acids involved in the phosphorelay are indicated. The shaded areas of RcsA and RcsB indicate the DNA-binding domains of these proteins. A dashed arrow points to genes that are RcsB dependent but RcsA independent. A blocked line indicates a gene repressed by an RcsA-RcsB heterodimer, and a solid arrow points to genes that require RcsA and RcsB for activation (see the text for details).
Paper: Role of RcsF in Signaling to the Rcs Phosphorelay Pathway in Escherichia coli . Nadim Majdalani, et al. J Bacteriol. 2005 Oct;187(19):6770-6778. PMC1251585, F6
Pathway figure: Model of the Rcs signaling pathway
